Biosynthesis of SRO15-2212 in Streptomyces filamentosus NRRL 15998

Organism: Streptomyces filamentosus NRRL 15998 (NCBI taxon 457431)
Biosynthetic class: ribosomal, RiPP (RiPP type Lanthipeptide; precursor peptide SSGG_RS09925, core TGSQVSLLVCEYSSLSVVLCTP; thioether crosslink between residues 3 and 10; thioether crosslink between residues 13 and 20)
Locus: NZ_DS999644.1, positions 5221350-5228789
Annotation: completeness complete, quality questionable.

Compounds
SRO15-2212

The SRO15-2212 prepropeptide sequence is identical with AmfS from Streptomyces griseus IFO13350

Genes, in cluster order
lanKC (SSGG_RS0133190, WP_205382163.1; 561 aa, + strand): class III lanthionine synthetase LanKC. predicted role: biosynthetic; domains micKC, Pkinase
SSGG_RS09930 (WP_032798142.1; 66 aa, + strand): hypothetical protein
SSGG_RS09925 (WP_003966507.1; 43 aa, + strand): SapB/AmfS family lanthipeptide
SSGG_RS0133195 (WP_032798143.1; 355 aa, + strand): ABC transporter transmembrane domain-containing protein. predicted role: transport
SSGG_RS0133200 (WP_032798144.1; 115 aa, + strand): ATP-binding cassette domain-containing protein. predicted role: transport
SSGG_RS34700 (592 aa, + strand): ATP-binding cassette domain-containing protein. predicted role: transport
SSGG_RS09915 (WP_006127364.1; 201 aa, - strand): response regulator transcription factor. predicted role: regulatory

References: PMID 21983601